A glycan

[Properties]
  Mass: 1933.8
  Composition: (Gal)2 (GlcNAc)4 (LFuc)2 (Man)3

Name of this glycan: (Gal)2 (GlcNAc)4 (LFuc)2 (Man)3
KEGG glycan G01830

[Cross-references]
  CCSD
  GlyTouCan: G73683LQ
  JCGGDB: JCGG-STR009003

[References]
  Chiu MH et al. Tissue targeting of multivalent Le(x)-terminated N-linked oligosaccharides in mice. J Biol Chem 270:24024-31 (1995) PMID:7592600
